One subsystem of iSynCJ816, a genome-scale metabolic model of Synechocystis sp. PCC 6803: 1 reaction and 2 genes.
The model file names no subsystems; reactions are grouped by the subsystem or pathway that their identifiers have in BiGG, VMH, KEGG or MetaCyc, so a group may be only a fragment of its pathway.

- DTDPglucose <=> Dtdp-galactose in the cytosol. UDPglucose 4-epimerase, encoded by galE [SGL_RS08980] or galE [SGL_RS03640] or SGL_RS03705.

Genes: galE, SGL_RS03705

Subsystem: Nucleotide sugars metabolism